Digalactosyldiacylglycerol (1-(9Z)-octadecenoyl,2-hexadecanoyl, 18:1(9Z)/16:0) (cpd30234) in ModelSEED biochemistry

Formed in:
- UDP-galactose + Monogalactosyldiacylglycerol (1-(9Z)-octadecenoyl,2-hexadecanoyl, 18:1(9Z)/16:0) <=> UDP + H+ + Digalactosyldiacylglycerol (1-(9Z)-octadecenoyl,2-hexadecanoyl, 18:1(9Z)/16:0) (rxn34914)
Consumed in:
- 4 NADPH + O2 + Oxidizedferredoxin + Digalactosyldiacylglycerol (1-(9Z)-octadecenoyl,2-hexadecanoyl, 18:1(9Z)/16:0) <=> 2 H2O + 4 NADP + Reducedferredoxin + Digalactosyldiacylglycerol (1-(9Z)-octadecenoyl,2-(7Z)-hexadecenoyl, 18:1(9Z)/16:1(7Z)) (rxn34896)
- H2O + Digalactosyldiacylglycerol (1-(9Z)-octadecenoyl,2-hexadecanoyl, 18:1(9Z)/16:0) <=> Galactose + Monogalactosyldiacylglycerol (1-(9Z)-octadecenoyl,2-hexadecanoyl, 18:1(9Z)/16:0) (rxn34898)
- 4 NADPH + O2 + Oxidizedferredoxin + Digalactosyldiacylglycerol (1-(9Z)-octadecenoyl,2-hexadecanoyl, 18:1(9Z)/16:0) <=> 2 H2O + 4 NADP + Reducedferredoxin + Digalactosyldiacylglycerol (1-(9Z,12Z)-octadecadienoyl,2-hexadecanoyl, 18:2(9Z,12Z)/16:0) (rxn34925)